Fibrous sheath CABYR-binding protein (gene FSCB, UniProt Q2T9N0, BMDBP02754)

Organism: Bos taurus
Type: enzyme
General function: Cell motility
Specific function: May be involved in the later stages of fibrous sheath biogenesis and spermatozoa capacitation. Inhibits ROPN1 and ROPN1L SUMOylation. Binds calcium.

Associated metabolites
Calcium